Possible Homo sapiens genes, matched automatically to the figure's text: ATR, ATM, MDM2, CDC25B, CDC25C, CDC25A, ID1, CDK1, CDK4, CDK2, BRD4, E2F1, BRD2

Caption: Latency-associated nuclear antigen-mediated deregulation of cell cycle. LANA associates with many cellular proteins including GSK-3, c-Myc, Chk2, BRD4, and BRD2/RING3, to activate Cyclin D1-CDK4/6 and Cyclin E-CDK2 complex, which results in the hyperphosphorylation form of retinoblastoma protein (RB). Hypersphophorylation of RB prevents its interaction with E2F, and releases E2F to activate expression of genes required for entry into the S phase. LANA also interacts with RB to facilitate G1/S phase transition. On the other hand, LANA not only recruits E3-ligase complex (including Elongin BC-Cullin 5, EC5S) or MDM2 to target p53 for ubiquitin-mediated degradation, but also associates with many p53-associated pathway regulators including p73, iASPP, and Chk2 to induce Cyclin B-CDK1 complex for driving G2/M phase transition. The positive and negative regulation by LANA is shown by solid orange line. The cellular signaling pathway blocked by LANA is indicated by dot line.
Paper: Cell Cycle Regulatory Functions of the KSHV Oncoprotein LANA. Fang Wei, et al. Front Microbiol. 2016;7:334. PMC4811921, F3
Pathway figure: Latency-associated nuclear antigen-mediated deregulation of cell cycle
